Automatic matches of the figure's words to Homo sapiens gene names (unchecked): PAK1, PAK2, CDC42, CDH5

Caption: Roles of PAK1 and PAK2 in the regulation of vascular integrity and permeability. PAK1 and PAK2 collaboratively modulate vascular integrity and endothelial function by targeting VE-cadherin, which affects the stability of intercellular junctions. PAK1 exerts its individual influence on platelet activation and apoptosis through the Notch signaling pathway and directly impacts vascular permeability via VEGF. Meanwhile, PAK2 regulates the formation of cell pseudopodia and adhesion sites through interactions with AF6, LIMK, and β-Pix, thereby affecting endothelial permeability
Paper: Regulation of Vascular Injury and Repair by P21-Activated Kinase 1 and P21-Activated Kinase 2: Therapeutic Potential and Challenges. Chuting Han, et al. Biomolecules. 2024 Dec;14(12). PMC11674331, F6
Pathway figure: PAK1 and PAK2 in the regulation of vascular integrity and permeability
